EIF5B
Type: protein
Organism: Homo sapiens
Identifier: O60841
Protein name: Eukaryotic translation initiation factor 5B

Targets:
EIF5B down-regulates the activity of 40S cytosolic small ribosomal subunit (complex) by binding. PMID 30211544
EIF5B down-regulates the activity of 60S cytosolic large ribosomal subunit (complex) by binding. PMID 30211544
EIF5B up-regulates the activity of Met-tRNA(Met) (chemical) by relocalization. PMID 30551605